SYTL1: pathway-derived functional interactions
Reactome functional interaction network. Organism: Homo sapiens.

SYTL1 is functionally linked, without direction, to [same complex, shared input] TBC1D10A.